Automatic matches of the figure's words to Homo sapiens gene names (unchecked): TLR4, TRAF3, FAS, FADD, TRAF2, NLRP3, GSDMD, GSDME

Caption: IHD‐mediated pyroptosis occurs through canonical, noncanonical and alternative pathways. In the case of canonical pyroptosis, during IHD, several DAMPs bind to their respective PRRs, leading to the activation of NF‐κB/NLRP3/caspase 1/GSDMD‐mediated pyroptosis. The presence of mtROS and mtDNA produced by damaged and dysfunctional mitochondria facilitates the assembly of the inflammasome and subsequent activation of caspase 1, leading to canonical pyroptosis. In noncanonical pyroptosis, procaspases 4, 5 and 11 are activated through the escalation of ROS during I/R or H/R. This activation subsequently leads to the cleavage of GSDMD, thereby mediating noncanonical pyroptosis. The alternative pathway of pyroptosis is triggered by the binding and activation of TNFR1 with TNF‐α, which in turn activates caspase 3. The proteolytic actions of cleaved caspase 3 not only induced apoptosis but also initiated GSDME‐mediated pyroptosis. However, in association with the pathogenesis of IHDs, only canonical and noncanonical pyroptosis pathways were observed, with no evidence of alternative pyroptosis. DAMPs, damage‐associated molecular patterns; GSDMD, gasdermin D; GSDMD‐NT, N‐terminal domain of gasdermin D; GSDME, gasdermin E; GSDME‐NT, N‐terminal domain of gasdermin E; IL‐18, interleukin 18; IL‐1β, interleukin 1β; mtDNA, mitochondrial DNA; mtROS, mitochondrial ROS; NF‐κB, nuclear factor kappa B; NLRP3, nucleotide‐binding domain, leucine‐rich‐containing family, pyrin domain‐containing‐3; PAMPs, pathogen‐associated molecular patterns; TNFR1, tumour necrosis factor receptor 1; TNF‐α, tumour necrosis factor alpha
Paper: Therapeutic Potential of Gasdermin D‐Mediated Myocardial Pyroptosis in Ischaemic Heart Disease: Expanding the Paradigm From Bench to Clinical Insights. Chanon Piamsiri, et al. J Cell Mol Med. 2025 Feb;29(3). PMC11810530, F2
Pathway figure: IHD‐mediated pyroptosis occurs through canonical, noncanonical and alternative pathways
